Altered, Cardiovascular development/function leads to Increase, Early Life Stage Mortality
Key event relationship 1567, AOP-Wiki
Upstream event: Altered, Cardiovascular development/function
Downstream event: Increase, Early Life Stage Mortality

Taxa (evidence): mammals (high), fish (high), chicken (high)
Life stages: Embryo (high)
Sex: Unspecific (high)

Part of:
- Aryl hydrocarbon receptor activation leading to early life stage mortality, via increased COX-2 (AOP 21)
- Aryl hydrocarbon receptor activation leading to early life stage mortality, via reduced VEGF (AOP 150)
- Aryl hydrocarbon receptor activation leading to early life stage mortality via sox9 repression induced cardiovascular toxicity (AOP 456)

Description:
Changes in heart morphology can result in decreased cardiac output and are associated with myocardial disease, abnormalities in cardiac loading, rhythm disorders, ischemia (restriction in blood supply to tissues, causing a shortage of oxygen and glucose needed for cellular metabolism), and cardiac compression. Severe cardiac dysfunction can result in congestive fetal heart failure (inability of the heart to deliver adequate blood flow to organs) leading to fluid build-up in tissues and cavities (edema and effusion, respectively). Fluid buildup exerts a positive pressure on fetal cardiac chambers, which further limits the diastolic ventricular filling reserve, potentiating the diminished cardiac output and leading to fetal death (Thakur et al. 2013).
It remains unclear whether edema plays an essential role in causing fetal death, or whether it simply accelerates the rate of deterioration; nonetheless, it is a reliable indicator of cardiotoxicity.

Biological plausibility:
The connection between altered cardiovascular developement during embryogenesis, diminished cardiac output and embryonic death have been well studied (Thakur et al. 2013; kopf and Walker 2009)

Empirical evidence:
- The most common cause of infant death due to birth defects is congenital cardiovascular malformation (Kopf and Walker 2009)
- At low doses of dioxin-like compounds, disrupted heart looping (Henshel et al. 1993), congenital heart defects, (Cheung et al. 1981) and impaired contraction of cardiac myocytes (Canga et al. 1993) were observed in chick embryos without the onset of edema. Whereas at higher doses edema and embryo death are increased (Walker et al. 1997).
- Changes in heart morphology consistent with dilated cardiomyopathy (decreased cardiac output and ventricular cavity expansion) were observed in chick embryos exposed to 2,3,7,8-tetrachlorodibenzo-p-dioxin (TCDD) followed by progression to congestive heart failure.
- Changes in heart morphology and decreases in cardiac output and peripheral blood flow precede heart failure in Zebrafish (Antkiewicz et al. 2005; Belair et al. 2001; Henry et al. 1997; Plavicki et al. 2013)
- When mannitol is used as a protective agent against chemical-induced edema in zebrafish, cardiotoxic effects are still observed; therefore, edema is secondary to cardiotoxicity (Antkiewicz et al. 2005; Plavicki et al. 2013)
- Edema is a hallmark sign of cardio-developmental toxicity in fish, chick, and mammalian species exposed to strong AHR agonists early in embryogenesis (Carney et al. 2006)
- Note that it presents as pericardial and yolk sac edema in fish, pericardial, peritoneal and subcutaneous edema on chicks, and peritoneal and subcutaneous edema in mice.

Uncertainties and inconsistencies:
There is no doubt that severely altered cardiovascular development early in embryogenesis causes embryonic death, however the precise sequence of events leading to heart failure remains to be elucidated.

Quantitative understanding:
The extent of remodeling and reduction in cardiac output required to cause fatality has not been determined.

Taxonomic applicability:
Cardiovasular remodelling and cardiac failure leading to embryo death has been observed in mammals (kopf and Walker 2009, Thakur et al.2013), fish (kopf and Walker 2009) and chickens (kopf and Walker 2009). Although the chick is preferenrially used as a lab model for developemental studies, this KER likely extends to other avian species aswell.

References:
1. Thakur, V., Fouron, J. C., Mertens, L., and Jaeggi, E. T. (2013). Diagnosis and management of fetal heart failure. Can. J Cardiol. 29(7), 759-767.
2. Kopf, P. G., and Walker, M. K. (2009). Overview of developmental heart defects by dioxins, PCBs, and pesticides. J. Environ. Sci. Health C. Environ. Carcinog. Ecotoxicol. Rev. 27(4), 276-285.
3. Antkiewicz, D. S., Burns, C. G., Carney, S. A., Peterson, R. E., and Heideman, W. (2005). Heart malformation is an early response to TCDD in embryonic zebrafish. Toxicol. Sci. 84(2), 368-377.
4. Belair, C. D., Peterson, R. E., and Heideman, W. (2001). Disruption of erythropoiesis by dioxin in the zebrafish. Dev. Dyn. 222(4), 581-594.
5. Canga, L., Paroli, L., Blanck, T. J., Silver, R. B., and Rifkind, A. B. (1993). 2,3,7,8-tetrachlorodibenzo-p-dioxin increases cardiac myocyte intracellular calcium and progressively impairs ventricular contractile responses to isoproterenol and to calcium in chick embryo hearts. Mol. Pharmacol. 44(6), 1142-1151.
6. Cheung, M. O., Gilbert, E. F., and Peterson, R. E. (1981). Cardiovascular teratogenicity of 2, 3, 7, 8-tetrachlorodibenzo-p-dioxin in the chick embryo. Toxicol. Appl. Pharmacol. 61(2), 197-204.
7. Henry, T. R., Spitsbergen, J. M., Hornung, M. W., Abnet, C. C., and Peterson, R. E. (1997). Early life stage toxicity of 2,3,7,8-tetrachlorodibenzo-p-dioxin in zebrafish (Danio rerio). Toxicol. Appl. Pharmacol. 142(1), 56-68.
8. Henshel, D. S., Hehn, B. M., Vo, M. T., and Steeves, J. D. (1993). A short-term test for dioxin teratogenicity using chicken embryos. In Environmental Toxicology and Risk Assessment: Volume 2 (J.W.Gorsuch, F.J.Dwyer, C.G.Ingersoll, and T.W.La Point, Eds.), pp. 159-174. American Society of Testing and materials, Philedalphia.
9. Plavicki, J., Hofsteen, P., Peterson, R. E., and Heideman, W. (2013). Dioxin inhibits zebrafish epicardium and proepicardium development. Toxicol. Sci. 131(2), 558-567.
10. Carney, S. A., Prasch, A. L., Heideman, W., and Peterson, R. E. (2006). Understanding dioxin developmental toxicity using the zebrafish model. Birth Defects Res. A Clin Mol. Teratol. 76(1), 7-18.
11. Walker, M. K., and Catron, T. F. (2000). Characterization of cardiotoxicity induced by 2,3,7,8-tetrachlorodibenzo-p-dioxin and related chemicals during early chick embryo development. Toxicol. Appl. Pharmacol. 167(3), 210-221.
12. Walker, M. K., Pollenz, R. S., and Smith, S. M. (1997). Expression of the aryl hydrocarbon receptor (AhR) and AhR nuclear translocator during chick cardiogenesis is consistent with 2,3,7,8-tetrachlorodibenzo-p-dioxin-induced heart defects. Toxicol. Appl. Pharmacol. 143(2), 407-419.